Causal activity model. Organism: Homo sapiens.

1. calcium ion binding, enabled by CALM1 [direct assay: PMID 35568036]
   part of: cellular response to type II interferon (part of positive regulation of receptor signaling pathway via JAK-STAT) [PMID 11972023]
   directly positively regulates (+) step 2 (CALM1 protein serine/threonine kinase activator activity) [direct assay: PMID 35568036]
2. protein serine/threonine kinase activator activity, enabled by CALM1 [direct assay: PMID 14722083]
   input: CAMK2A [PMID 14722083]
   part of: cellular response to type II interferon (part of positive regulation of receptor signaling pathway via JAK-STAT) [PMID 11972023]
   directly positively regulates (+) step 3 (CAMK2A calcium/calmodulin-dependent protein kinase activity) [direct assay: PMID 14722083]
3. calcium/calmodulin-dependent protein kinase activity, enabled by CAMK2A [author statement supported by traceable reference: PMID 11972023]
   input: STAT1 [PMID 11972023]
   part of: cellular response to type II interferon (part of positive regulation of receptor signaling pathway via JAK-STAT) [PMID 11972023]
   directly positively regulates (+) step 4 (STAT1 DNA-binding transcription factor activity, RNA polymerase II-specific) [direct assay: PMID 11972023]
4. DNA-binding transcription factor activity, RNA polymerase II-specific, enabled by STAT1 [direct assay: PMID 11972023]
   occurs in: nucleus [PMID 28753426]
   part of: cellular response to type II interferon (part of cell surface receptor signaling pathway via JAK-STAT) [PMID 11972023]
   directly positively regulates (+) step 5 (EP300 transcription coactivator activity) [direct assay: PMID 11972023]
5. transcription coactivator activity, enabled by EP300 [direct assay: PMID 16257975]
   occurs in: nucleus [PMID 12929931]
   part of: positive regulation of receptor signaling pathway via JAK-STAT [PMID 16257975]

Gene products: CALM1, CAMK2A, EP300, STAT1

Model: Regulation of the JAK-STAT pathway by calmodulin in response to interferon-gamma (Human)